RHEA:70759: 1,2-di-(9Z,12Z,15Z-octadecatrienoyl)-sn-glycero-3-phospho-N,N-dimethylethanolamine + S-adenosyl-L-methionine = 1,2-di-(9Z,12Z,15Z-octadecatrienoyl)-sn-glycero-3-phosphocholine + S-adenosyl-L-homocysteine + H(+)

Participants:
- 1,2-di-(9Z,12Z,15Z-octadecatrienoyl)-sn-glycero-3-phospho-N,N-dimethylethanolamine [1,2-di-(9Z,12Z,15Z-octadecatrienoyl)-sn-glycero-3-phospho-N,N-dimethylethanolamine zwitterion]: CHEBI:189860; formula C43H74NO8P, charge 0; SMILES CC/C=C\C/C=C\C/C=C\CCCCCCCC(=O)OC[C@H](COP(=O)([O-])OCC[NH+](C)C)OC(=O)CCCCCCC/C=C\C/C=C\C/C=C\CC
- S-adenosyl-L-methionine [S-adenosyl-L-methionine zwitterion]: CHEBI:59789; formula C15H23N6O5S, charge 1; SMILES C[S+](CC[C@H]([NH3+])C(=O)[O-])C[C@H]1O[C@@H](n2cnc3c(N)ncnc32)[C@H](O)[C@@H]1O
- 1,2-di-(9Z,12Z,15Z-octadecatrienoyl)-sn-glycero-3-phosphocholine [1,2-di-[(9Z,12Z,15Z)-octadecatrienoyl]-sn-glycero-3-phosphocholine]: CHEBI:86161; formula C44H76NO8P, charge 0; SMILES CC/C=C\C/C=C\C/C=C\CCCCCCCC(=O)OC[C@H](COP(=O)([O-])OCC[N+](C)(C)C)OC(=O)CCCCCCC/C=C\C/C=C\C/C=C\CC
- S-adenosyl-L-homocysteine [S-adenosyl-L-homocysteine zwitterion]: CHEBI:57856; formula C14H20N6O5S, charge 0; SMILES Nc1ncnc2c1ncn2[C@@H]1O[C@H](CSCC[C@H]([NH3+])C(=O)[O-])[C@@H](O)[C@H]1O
- H(+) [hydron]: CHEBI:15378; formula H, charge 1; SMILES [H+]
Reaction SMILES (left to right): CC/C=C\C/C=C\C/C=C\CCCCCCCC(=O)OC[C@H](COP(=O)([O-])OCC[NH+](C)C)OC(=O)CCCCCCC/C=C\C/C=C\C/C=C\CC.C[S+](CC[C@H]([NH3+])C(=O)[O-])C[C@H]1O[C@@H](N2C=NC3=C2N=CN=C3N)[C@H](O)[C@@H]1O>>CC/C=C\C/C=C\C/C=C\CCCCCCCC(=O)OC[C@H](COP(=O)([O-])OCC[N+](C)(C)C)OC(=O)CCCCCCC/C=C\C/C=C\C/C=C\CC.NC1=NC=NC2=C1N=CN2[C@@H]1O[C@H](CSCC[C@H]([NH3+])C(=O)[O-])[C@@H](O)[C@H]1O.[H+]
Status: approved, chemically balanced.
Gene Ontology function: GO:0000773 phosphatidyl-N-methylethanolamine N-methyltransferase activity
Specific form of: a 1,2-diacyl-sn-glycero-3-phospho-N,N-dimethylethanolamine + S-adenosyl-L-methionine = a 1,2-diacyl-sn-glycero-3-phosphocholine + S-adenosyl-L-homocysteine + H(+) (RHEA:32739)

Enzymes curated in Swiss-Prot (4 proteins, 4 organisms):
- Bos taurus (Bovine): PEMT, Phosphatidylethanolamine N-methyltransferase (Q7YRH6; physiological direction left-to-right; by similarity)
- Homo sapiens (Human): PEMT, Phosphatidylethanolamine N-methyltransferase (Q9UBM1; physiological direction left-to-right; by similarity)
- Mus musculus (Mouse): Pemt, Phosphatidylethanolamine N-methyltransferase (Q61907; physiological direction left-to-right; by similarity)
- Rattus norvegicus (Rat): Pemt, Phosphatidylethanolamine N-methyltransferase (Q08388; physiological direction left-to-right; curator inference; PMID:3182818)

Literature: PMID:3182818
